# seco-amyrin synthase
KEGG ortholog K16204
Symbol: PEN6
EC: 5.4.99.52, 5.4.99.54

Reactions catalysed
* (S)-2,3-Epoxysqualene <=> alpha-seco-Amyrin (R09912)
* (S)-2,3-Epoxysqualene <=> beta-seco-Amyrin (R09914)

Pathways
* Sesquiterpenoid and triterpenoid biosynthesis (map00909)

Functional classification
* Enzymes > 5. Isomerases > 5.4  Intramolecular transferases > 5.4.99  Transferring other groups > 5.4.99.52  alpha-seco-amyrin synthase
* Enzymes > 5. Isomerases > 5.4  Intramolecular transferases > 5.4.99  Transferring other groups > 5.4.99.54  beta-seco-amyrin synthase

Genes in model organisms
* Arabidopsis thaliana (thale cress): AT1G78500

References
* Shibuya M et al. Origin of structural diversity in natural triterpenes: direct synthesis of seco-triterpene skeletons by oxidosqualene cyclase. J Am Chem Soc 129:1450-5 (2007) doi:10.1021/ja066873w
